Lgi2
Organism: Mus musculus
Protein name: Leucine-rich repeat LGI family member 2

Receptors in cell-cell communication lists:
- Adam22 (Disintegrin and metalloproteinase domain-containing protein 22): listed by ConnectomeDB2025, LIANA mouse consensus; inferred from the human pair; PMID 21829378
- Adam23 (Disintegrin and metalloproteinase domain-containing protein 23): listed by ConnectomeDB2025, LIANA mouse consensus; inferred from the human pair; PMID 21829378
- Adam11 (Disintegrin and metalloproteinase domain-containing protein 11): listed by ConnectomeDB2025; inferred from the human pair; PMID 20220021